RHEA:16413: lipoyl amidotransferase

Enzyme classification: EC 2.3.1.200, lipoyl amidotransferase; EC 2.3.1.204, octanoyl-[GcvH]:protein N-octanoyltransferase
Equation: N(6)-[(R)-lipoyl]-L-lysyl-[glycine-cleavage complex H protein] + L-lysyl-[lipoyl-carrier protein] = L-lysyl-[glycine-cleavage complex H protein] + N(6)-[(R)-lipoyl]-L-lysyl-[lipoyl-carrier protein]
Left side:
- N(6)-[(R)-lipoyl]-L-lysyl-[glycine-cleavage complex H protein]: GENERIC:10494; reactive part N(6)-[(R)-lipoyl]-L-lysine residue (CHEBI:83099)
- L-lysyl-[lipoyl-carrier protein]: GENERIC:10500; reactive part L-lysine residue (CHEBI:29969)
Right side:
- L-lysyl-[glycine-cleavage complex H protein]: GENERIC:10501; reactive part L-lysine residue (CHEBI:29969)
- N(6)-[(R)-lipoyl]-L-lysyl-[lipoyl-carrier protein]: GENERIC:10502; reactive part N(6)-[(R)-lipoyl]-L-lysine residue (CHEBI:83099)
Reaction SMILES (left to right): *N[C@@H](CCCCNC(=O)CCCC[C@@H]1CCSS1)C(*)=O.*N[C@@H](CCCC[NH3+])C(*)=O>>*N[C@@H](CCCC[NH3+])C(*)=O.*N[C@@H](CCCCNC(=O)CCCC[C@@H]1CCSS1)C(*)=O
Status: approved, chemically balanced.
Cross-references: MetaCyc RXN-13032

Enzymes curated in Swiss-Prot (4 proteins, 4 organisms):
- Homo sapiens (Human): LIPT1, Lipoyl amidotransferase LIPT1, mitochondrial (Q9Y234; physiological direction left-to-right; experimental; PMID:29987032)
- Listeria monocytogenes serovar 1/2a (strain ATCC BAA-679 / EGD-e): lipL, Lipoyl-[GcvH]:protein N-lipoyltransferase (Q8Y489; experimental; PMID:21768091)
- Bos taurus (Bovine): LIPT1, Lipoyl amidotransferase LIPT1, mitochondrial (O46419; physiological direction left-to-right; by similarity)
- Mus musculus (Mouse): Lipt1, Lipoyl amidotransferase LIPT1, mitochondrial (Q8VCM4; physiological direction left-to-right; by similarity)

Literature: PMID:21768091
